Dolichol (cpd11662) in ModelSEED biochemistry

formula C80H132O, charge 0, mass 224.0; SMILES CC(C)=CCC/C(C)=C/CC/C(C)=C/CC/C(C)=C\CC/C(C)=C\CC/C(C)=C\CC/C(C)=C\CC/C(C)=C\CC/C(C)=C\CC/C(C)=C\CC/C(C)=C\CC/C(C)=C\CC/C(C)=C\CC/C(C)=C\CC/C(C)=C\CCC(C)CCO; InChIKey COURORAOJFKVCU-AMBVJARFSA-N

Synonyms: C80 dolichol; dolichol-16; dolichol-group; dolichyl

KEGG C00381; MetaCyc CPD-17840, DOLICHOL-GROUP; BiGG dolichol

Formed in:
- H2O + Dolichyl phosphate <=> Phosphate + Dolichol (rxn05912, EC 3.1.3.51)
Consumed in:
- CTP + Dolichol <=> H+ + CDP + Dolichyl phosphate (rxn05920, EC 2.7.1.108)
- Palmitoyl-CoA + Dolichol <=> CoA + Dolichyl palmitate (rxn06104, EC 2.3.1.123)
- Lecithin + Dolichol <=> 2-Lysolecithin + Acyldolichol (rxn06623, EC 2.3.1.83)
- CTP + Dolichol <=> H+ + CDP + DOLICHOLP (rxn30659)